Curated chemical-gene interactions, Comparative Toxicogenomics Database
Organism: Physeteridae

The compound results in increased expression of mRNA:
- B3GAT2, BEST1, CDKN1A, CLDN18, CXCL6, CXCL8, DUSP6, EDNRB, EGR1, EGR2, ESM1, FOSB, FST, GSTO1, HMOX1, MAMLD1, MUTYH, NPPB, NR4A1, NR4A2, PDK4, PTCHD1, PTGS2, RCAN1, RECQ4, SERPINB5, SLC30A1, SRXN1, STC1, TFRC, WDR54, ZNF398 (PMID 23584427)

The compound results in decreased expression of mRNA:
- ABHD5, CHST11, CLEC16A, CSTPP1, HTR1D, KHK, L1CAM, LCT, LRIG3, NFIA, NKD1, PDPK1, PER1, PRKG1, PROX1, SETBP1, TNS3, TTC28 (PMID 23584427)

Compound: lead chromate (MeSH C031895)
